Reaction: GDP + mannose-inositol-P-D-ceramide = GDP-alpha-D-mannose + inositol-phosphoryl-D-ceramide
Not balanced or not checked.

The same reaction in each source database:
- ModelSEED: GDP-mannose + inositol-phosphoryl-D-ceramide = GDP + mannose-inositol-P-D-ceramide

Names: Mannosyl phosphorylinositol ceramide synthase regulatory protein CSG2; CSG2_1

Source identifiers: ModelSEED rxn12882
MetaNetX MNXR137178
